MNXR105588: Amino Acid-Polyamine-Organocation (APC)

Reaction: L-leucine (MNXM1106761) [side 1] + L-proline (MNXM114) [side 2] = L-leucine (MNXM1106761) [side 2] + L-proline (MNXM114) [side 1]
Mass and charge balanced. Transport between compartments.
Compounds:
- L-leucine (MNXM1106761; chebi:57427), C6H13NO2, charge 0, SMILES CC(C)C[C@H]([NH3+])C(=O)[O-]
- L-proline (MNXM114; chebi:60039), C5H9NO2, charge 0, SMILES O=C([O-])[C@@H]1CCC[NH2+]1
EC numbers: 2.A.3.8.1

The same reaction in each source database:
- BiGG r1642 (Amino Acid-Polyamine-Organocation (APC)): L-Leucine [cytosol] + L-Proline [extracellular] = L-Proline [cytosol] + L-Leucine [extracellular]
- VMH r1642: L-leucine [extracellular] + L-proline [cytosol] => L-leucine [cytosol] + L-proline [extracellular]
